Protein: CDK4 (cyclin dependent kinase 4)
Species: Homo sapiens
Database: PhosphoSitePlus regulatory sites
Protein type: Cell cycle regulation; EC 2.7.11.22; KINASE; Kinase, protein; Protein kinase, CMGC; Protein kinase, Ser/Thr (non-receptor)
UniProt: P11802

Modified sites with a known effect (1):
- T172 phosphorylation: YSYQMALtPVVVTLW | domain Pkinase | function: enzymatic activity, induced | process: cell cycle regulation; carcinogenesis, induced; cell growth, induced | PMID 16782892; 19237555; 20484410; 23737759; 36446794; 36453028; 37964967
